OPC6-CoA
KEGG compound C16331

Properties
  Formula: C37H60N7O18P3S
  Exact mass: 1015.2928
  Mol weight: 1015.90

Reactions
  OPC6-CoA + Acetyl-CoA <=> CoA + 3-Oxo-OPC8-CoA (R07891, EC 2.3.1.16)
  OPC6-CoA + FAD <=> trans-2-Enoyl-OPC6-CoA + FADH2 (R07892, EC 1.3.3.6)

Pathways
  alpha-Linolenic acid metabolism (map00592)
  Metabolic pathways (map01100)
  Biosynthesis of secondary metabolites (map01110)

Modules
  Jasmonic acid biosynthesis (M00113)

Cross-references
  PubChem: 47205639
  ChEBI: 139105
  J-GLOBAL: J2.801.820G
